Organism: Prochlorococcus marinus (strain MIT 9303)

Sub-pathway: L-tryptophan from chorismate
Step 4 of 5: Indole-3-glycerol phosphate synthase, gene trpC (P9303_19771), UniProt A2CB59, EC 4.1.1.48
  1-(2-carboxyphenylamino)-1-deoxy-D-ribulose 5-phosphate + H(+) = (1S,2R)-1-C-(indol-3-yl)glycerol 3-phosphate + CO2 + H2O [RHEA:23476]
  Evidence for the pathway: by sequence model

Pathway: L-tryptophan biosynthesis (amino-acid biosynthesis) in Prochlorococcus marinus (strain MIT 9303).
